MNXR197066: RXN-6542.c

Reaction: gibberellin A13 (MNXM11613) + 2-oxoglutarate (MNXM1368744) + O2 (MNXM735438) = GA43 (MNXM1371368) + CO2 (MNXM13) + 3 H(+) (MNXM1) + succinate (MNXM25)
Mass and charge balanced.
Compounds:
- gibberellin A13 (MNXM11613; chebi:72598), C20H26O7, charge 0, SMILES C=C1C[C@]23C[C@H]1CC[C@H]2[C@]1(C(=O)O)CC[C@H](O)[C@@](C)(C(=O)O)[C@H]1[C@@H]3C(=O)O
- 2-oxoglutarate (MNXM1368744; chebi:16810), C5H4O5, charge -2, SMILES O=C([O-])CCC(=O)C(=O)[O-]
- O2 (MNXM735438; chebi:15379), O2, charge 0, SMILES O=O
- GA43 (MNXM1371368; seedM:cpd24622), C20H23O8, charge -3, SMILES C=C1C[C@]23C[C@H]1CC[C@H]2[C@]1(C(=O)[O-])C[C@H](O)[C@H](O)[C@@](C)(C(=O)[O-])[C@H]1[C@@H]3C(=O)[O-]
- CO2 (MNXM13; chebi:16526), CO2, charge 0, SMILES O=C=O
- H(+) (MNXM1; mnx:PROTON), H, charge 1, SMILES [H+]
- succinate (MNXM25; chebi:30031), C4H4O4, charge -2, SMILES O=C([O-])CCC(=O)[O-]
EC numbers: 1.14.11.-

The same reaction in each source database:
- ModelSEED rxn24169 (RXN-6542.c): O2 + 2-Oxoglutarate + GA13 = CO2 + Succinate + GA43
